MNXR162813: Triacylglycerol acylhydrolase (20:5(5Z,8Z,11Z,14Z,17Z)/20:5(5Z,8Z,11Z,14Z,17Z)/20:4(5Z,8Z,11Z,14Z))

Reaction: 1,2-Diacyl-sn-glycerol(20:5(5Z,8Z,11Z,14Z,17Z)/20:5(5Z,8Z,11Z,14Z,17Z)) + (5Z,8Z,11Z,14Z)-eicosatetraenoate = Triacylglycerol (20:5(5Z,8Z,11Z,14Z,17Z)/20:5(5Z,8Z,11Z,14Z,17Z)/20:4(5Z,8Z,11Z,14Z)) + H2O
Not balanced or not checked.
Compounds:
- 1,2-Diacyl-sn-glycerol(20:5(5Z,8Z,11Z,14Z,17Z)/20:5(5Z,8Z,11Z,14Z,17Z)) (MNXM1091561; biggM:12dgr205n3)
- (5Z,8Z,11Z,14Z)-eicosatetraenoate (MNXM1107770; chebi:32395), C20H31O2, charge -1, SMILES CCCCC/C=C\C/C=C\C/C=C\C/C=C\CCCC(=O)[O-]
- Triacylglycerol (20:5(5Z,8Z,11Z,14Z,17Z)/20:5(5Z,8Z,11Z,14Z,17Z)/20:4(5Z,8Z,11Z,14Z)) (MNXM1094231; biggM:tag205n3205n3204n6)
- H2O (WATER; mnx:WATER), H2O, charge 0, SMILES [H]O[H]

The same reaction in each source database:
- BiGG TAGAH_EPA_EPA_ARA_c (Triacylglycerol acylhydrolase (20:5(5Z,8Z,11Z,14Z,17Z)/20:5(5Z,8Z,11Z,14Z,17Z)/20:4(5Z,8Z,11Z,14Z))): H+ + Arachidonic acid + 1,2-Diacyl-sn-glycerol(20:5(5Z,8Z,11Z,14Z,17Z)/20:5(5Z,8Z,11Z,14Z,17Z)) = H2O H2O + Triacylglycerol (20:5(5Z,8Z,11Z,14Z,17Z)/20:5(5Z,8Z,11Z,14Z,17Z)/20:4(5Z,8Z,11Z,14Z))
